Curated chemical-gene interactions, Comparative Toxicogenomics Database
Organism: Homo sapiens

The compound results in decreased phosphorylation of protein:
- PDGFRB (PMID 20709806)

Interactions in context:
- PDGFB protein promotes the reaction [the compound results in decreased phosphorylation of PDGFRB protein] (PMID 20709806)

Compound: 5S,12R,18R-trihydroxy-6Z,8E,10E,14Z,16E-eicosapentaenoic acid (MeSH C499823)
